Pregnenolone Carbonitrile (part 2 of 2)
Mus musculus, Comparative Toxicogenomics Database, MeSH D011285

- Pregnenolone Carbonitrile promotes the reaction [NR1I2 protein binds to CYP3A11 5' UTR] (PMID 20693526)
- Pregnenolone Carbonitrile promotes the reaction [NR1I2 protein binds to CYP3A11 gene] (PMID 20693526)
- [Pregnenolone Carbonitrile promotes the reaction [NR1I2 protein binds to CYP3A11 gene]] which results in increased expression of CYP3A11 mRNA (PMID 20693526, 20693526)
- Pregnenolone Carbonitrile promotes the reaction [NR1I2 protein binds to CYP3A11 intron] (PMID 20693526)
- Pregnenolone Carbonitrile promotes the reaction [NR1I2 protein binds to CYP3A11 promoter] (PMID 20693526)
- Pregnenolone Carbonitrile promotes the reaction [[Phenobarbital co-treated with Diethylnitrosamine] results in increased expression of CYP3A11 mRNA] (PMID 33398415)
- [Pregnenolone Carbonitrile results in increased activity of NR1I2 protein] which results in increased expression of CYP3A11 mRNA (PMID 22496397)
- Pyruvic Acid inhibits the reaction [PPARGC1A protein promotes the reaction [Pregnenolone Carbonitrile results in increased expression of CYP3A11 mRNA]] (PMID 21933665)
- SIRT1 mRNA affects the reaction [Pyruvic Acid inhibits the reaction [PPARGC1A protein promotes the reaction [Pregnenolone Carbonitrile results in increased expression of CYP3A11 mRNA]]] (PMID 21933665)
- [Lithocholic Acid co-treated with Pregnenolone Carbonitrile] results in increased expression of CYP3A25 mRNA (PMID 20359477)
- HNF4A gene mutant form inhibits the reaction [Pregnenolone Carbonitrile results in increased expression of CYP3A4 mRNA] (PMID 38810120)
- [Pregnenolone Carbonitrile co-treated with NR1I2 protein] results in increased expression of CYP3A4 mRNA (PMID 23707768)
- NR1I2 protein promotes the reaction [Pregnenolone Carbonitrile results in increased expression of CYP3A44 mRNA] (PMID 22698814)
- NR1I2 protein promotes the reaction [Pregnenolone Carbonitrile results in decreased expression of CYP4A10 mRNA] (PMID 22698814)
- [pirinixic acid co-treated with Pregnenolone Carbonitrile] results in increased expression of CYP4A10 mRNA (PMID 23626729)
- Pregnenolone Carbonitrile inhibits the reaction [Lithocholic Acid results in decreased expression of CYP4A10 mRNA] (PMID 20359477)
- Pregnenolone Carbonitrile promotes the reaction [NR1I2 gene mutant form results in decreased expression of CYP4A10 mRNA] (PMID 25689681)
- Pregnenolone Carbonitrile inhibits the reaction [Lithocholic Acid results in decreased expression of CYP4A14 mRNA] (PMID 20359477)
- [Lithocholic Acid co-treated with Pregnenolone Carbonitrile] results in decreased expression of CYP4F13 mRNA (PMID 20359477)
- Pregnenolone Carbonitrile inhibits the reaction [Lithocholic Acid results in decreased expression of CYP4F14 mRNA] (PMID 20359477)
- Pregnenolone Carbonitrile inhibits the reaction [Lithocholic Acid results in decreased expression of CYP7A1 mRNA] (PMID 20359477)
- Pregnenolone Carbonitrile inhibits the reaction [Lithocholic Acid results in decreased expression of CYP8B1 mRNA] (PMID 20359477)
- [1,4-bis(2-(3,5-dichloropyridyloxy))benzene co-treated with Pregnenolone Carbonitrile] results in increased expression of E2F1 mRNA (PMID 23626729)
- [Lithocholic Acid co-treated with Pregnenolone Carbonitrile] results in increased expression of EPHX1 mRNA (PMID 20359477)
- Pregnenolone Carbonitrile inhibits the reaction [Lithocholic Acid results in decreased expression of FASN mRNA] (PMID 20359477)
- NR1I2 protein promotes the reaction [Pregnenolone Carbonitrile results in decreased expression of FOS mRNA] (PMID 22698814)
- NR1I2 protein promotes the reaction [Pregnenolone Carbonitrile results in increased expression of FOXM1 mRNA] (PMID 22698814)
- [Pregnenolone Carbonitrile co-treated with Phenobarbital] results in increased expression of FOXM1 mRNA (PMID 33398415)
- [1,4-bis(2-(3,5-dichloropyridyloxy))benzene co-treated with Pregnenolone Carbonitrile] results in increased expression of GADD45A mRNA (PMID 23626729)
- Pregnenolone Carbonitrile inhibits the reaction [Lithocholic Acid results in increased expression of GPT protein] (PMID 36804361)
- NR1I2 protein affects the reaction [Pregnenolone Carbonitrile results in increased expression of GSTA1 mRNA] (PMID 22496397)
- Pregnenolone Carbonitrile promotes the reaction [NR1I2 protein binds to GSTA1 gene] (PMID 20693526)
- [Pregnenolone Carbonitrile promotes the reaction [NR1I2 protein binds to GSTA1 gene]] which results in increased expression of GSTA1 mRNA (PMID 20693526, 20693526)
- [Pregnenolone Carbonitrile results in increased activity of NR1I2 protein] which results in increased expression of GSTA1 mRNA (PMID 22496397)
- NR1I2 protein promotes the reaction [Pregnenolone Carbonitrile results in increased expression of GSTA2 mRNA] (PMID 22698814)
- NR1I2 protein affects the reaction [Pregnenolone Carbonitrile results in increased expression of GSTA4 mRNA] (PMID 22496397)
- NR1I2 protein promotes the reaction [Pregnenolone Carbonitrile results in increased expression of GSTA4 mRNA] (PMID 22698814)
- NR1I2 protein affects the reaction [Pregnenolone Carbonitrile results in increased expression of GSTM1 mRNA] (PMID 22496397)
- Pregnenolone Carbonitrile promotes the reaction [NR1I2 protein binds to GSTM1 5' UTR] (PMID 20693526)
- [Pregnenolone Carbonitrile results in increased activity of NR1I2 protein] which results in increased expression of GSTM1 mRNA (PMID 22496397)
- NR1I2 protein affects the reaction [Pregnenolone Carbonitrile results in increased expression of GSTM2 mRNA] (PMID 22496397)
- Pregnenolone Carbonitrile promotes the reaction [NR1I2 protein binds to GSTM2 gene] (PMID 20693526)
- [Pregnenolone Carbonitrile results in increased activity of NR1I2 protein] which results in increased expression of GSTM2 mRNA (PMID 22496397)
- NR1I2 protein affects the reaction [Pregnenolone Carbonitrile results in increased expression of GSTM3 mRNA] (PMID 22496397, 39718591)
- [Pregnenolone Carbonitrile results in increased activity of NR1I2 protein] which results in increased expression of GSTM3 mRNA (PMID 22496397)
- [Pregnenolone Carbonitrile co-treated with NR1I2 protein mutant form] results in increased expression of GSTT2 mRNA (PMID 22496397)
- [Lithocholic Acid co-treated with Pregnenolone Carbonitrile] results in increased expression of HMGCR mRNA (PMID 20359477)
- NR1I2 protein promotes the reaction [Pregnenolone Carbonitrile results in increased expression of HMGCR mRNA] (PMID 22698814)
- Pregnenolone Carbonitrile inhibits the reaction [Lithocholic Acid results in decreased expression of HMGCS2 mRNA] (PMID 20359477)
- HNF4A gene mutant form results in decreased susceptibility to Pregnenolone Carbonitrile (PMID 38810120)
- [Lithocholic Acid co-treated with Pregnenolone Carbonitrile] results in decreased expression of HNF4A mRNA (PMID 20359477)
- NR1I2 protein affects the reaction [Pregnenolone Carbonitrile results in increased expression of HSD17B6 mRNA] (PMID 38971454)
- NR1I2 protein affects the reaction [Pregnenolone Carbonitrile results in increased expression of HSD17B6 protein] (PMID 38971454)
- NR1I2 protein promotes the reaction [Pregnenolone Carbonitrile results in decreased expression of HSPA1B mRNA] (PMID 22698814)
- [Lipopolysaccharides co-treated with Pregnenolone Carbonitrile] results in increased expression of IL1B mRNA (PMID 22466549)
- NR1I2 protein promotes the reaction [Pregnenolone Carbonitrile results in decreased expression of IL1B mRNA] (PMID 22698814)
- NR1I2 protein promotes the reaction [Pregnenolone Carbonitrile results in decreased expression of IL1RN mRNA] (PMID 22698814)
- NR1I2 protein promotes the reaction [Pregnenolone Carbonitrile results in decreased expression of IL6 mRNA] (PMID 22698814)
- NR1I2 protein promotes the reaction [Pregnenolone Carbonitrile results in increased expression of KIF20A mRNA] (PMID 22698814)
- [Phenobarbital co-treated with Diethylnitrosamine co-treated with Pregnenolone Carbonitrile] results in increased expression of KRT8 mRNA (PMID 33398415)
- [Lithocholic Acid co-treated with Pregnenolone Carbonitrile] results in decreased expression of LCAT mRNA (PMID 20359477)
- NR1I2 protein affects the reaction [Pregnenolone Carbonitrile results in decreased expression of LRAT protein] (PMID 38971454)
- [Lithocholic Acid co-treated with Pregnenolone Carbonitrile] results in decreased expression of LYPLA1 mRNA (PMID 20359477)
- [1,4-bis(2-(3,5-dichloropyridyloxy))benzene co-treated with Pregnenolone Carbonitrile] results in increased expression of MAD2L1 mRNA (PMID 23626729)
- Pregnenolone Carbonitrile inhibits the reaction [Lithocholic Acid affects the localization of MCL1 protein] (PMID 19433268)
- [1,4-bis(2-(3,5-dichloropyridyloxy))benzene co-treated with Pregnenolone Carbonitrile] results in increased expression of MCM2 mRNA (PMID 23626729)
- [Phenobarbital co-treated with Pregnenolone Carbonitrile] results in increased expression of MCM2 mRNA (PMID 23626729)
- [pirinixic acid co-treated with Pregnenolone Carbonitrile] results in increased expression of MCM2 mRNA (PMID 23626729)
- [1,4-bis(2-(3,5-dichloropyridyloxy))benzene co-treated with Pregnenolone Carbonitrile] results in increased expression of MCM3 mRNA (PMID 23626729)
- [1,4-bis(2-(3,5-dichloropyridyloxy))benzene co-treated with Pregnenolone Carbonitrile] results in increased expression of MCM4 mRNA (PMID 23626729)
- [1,4-bis(2-(3,5-dichloropyridyloxy))benzene co-treated with Pregnenolone Carbonitrile] results in increased expression of MKI67 mRNA (PMID 23626729)
- [NR1I2 protein affects the susceptibility to Pregnenolone Carbonitrile] which affects the expression of MLXIP mRNA (PMID 38971454)
- NR1I2 protein promotes the reaction [Pregnenolone Carbonitrile results in decreased expression of MME mRNA] (PMID 22698814)
- [1,4-bis(2-(3,5-dichloropyridyloxy))benzene co-treated with Pregnenolone Carbonitrile] results in increased expression of MTBP mRNA (PMID 23626729)
- [1,4-bis(2-(3,5-dichloropyridyloxy))benzene co-treated with Pregnenolone Carbonitrile] results in increased expression of NEK2 mRNA (PMID 23626729)
- [Lithocholic Acid co-treated with Pregnenolone Carbonitrile] results in decreased expression of NR0B2 mRNA (PMID 20359477)
- [NR1I2 protein affects the susceptibility to Pregnenolone Carbonitrile] which affects the expression of NR1H3 mRNA (PMID 38971454)
- [NR1I2 protein affects the susceptibility to Pregnenolone Carbonitrile] which affects the expression of NR1H4 mRNA (PMID 38971454)
- Endotoxins inhibits the reaction [Pregnenolone Carbonitrile results in increased expression of NR1I2 mRNA] (PMID 15456840)
- Ketoconazole inhibits the reaction [Pregnenolone Carbonitrile results in increased activity of NR1I2 protein] (PMID 16819505)
- NR1I2 gene mutant form results in decreased susceptibility to Pregnenolone Carbonitrile (PMID 16819505)
- NR1I2 protein affects the reaction [Pregnenolone Carbonitrile results in decreased expression of SLCO1A1 mRNA] (PMID 22496397)
- NR1I2 protein affects the reaction [Pregnenolone Carbonitrile results in increased abundance of Tretinoin] (PMID 38971454)
- NR1I2 protein affects the reaction [Pregnenolone Carbonitrile results in increased expression of NR1I3 mRNA] (PMID 25949234)
- NR1I2 protein affects the reaction [Pregnenolone Carbonitrile results in increased expression of SLCO1A4 mRNA] (PMID 22496397)
- NR1I2 protein affects the reaction [Pregnenolone Carbonitrile results in increased expression of SULT2A2 mRNA] (PMID 22496397)
- NR1I2 protein affects the reaction [Pregnenolone Carbonitrile results in increased expression of UGT1A1 mRNA] (PMID 22496397)
- NR1I2 protein affects the reaction [Pregnenolone Carbonitrile results in increased expression of UGT1A9 mRNA] (PMID 22496397)
- NR1I2 protein affects the reaction [Pregnenolone Carbonitrile results in increased expression of UGT2B34 mRNA] (PMID 22496397)
- NR1I2 protein affects the susceptibility to Pregnenolone Carbonitrile (PMID 21920351, 22429928, 38971454)
- NR1I2 protein affects the susceptibility to [Pregnenolone Carbonitrile co-treated with Metformin] (PMID 21920351)
- [NR1I2 protein affects the susceptibility to Pregnenolone Carbonitrile] which affects the abundance of 3-phenyllactic acid (PMID 38971454)
- [NR1I2 protein affects the susceptibility to Pregnenolone Carbonitrile] which affects the abundance of allocholic acid (PMID 38971454)
- [NR1I2 protein affects the susceptibility to Pregnenolone Carbonitrile] which affects the abundance of anthranilic acid (PMID 38971454)
- [NR1I2 protein affects the susceptibility to Pregnenolone Carbonitrile] which affects the abundance of arachidic acid (PMID 38971454)
- [NR1I2 protein affects the susceptibility to Pregnenolone Carbonitrile] which affects the abundance of Cholesterol (PMID 38971454)
- [NR1I2 protein affects the susceptibility to Pregnenolone Carbonitrile] which affects the abundance of cinnamic acid (PMID 38971454)
- [NR1I2 protein affects the susceptibility to Pregnenolone Carbonitrile] which affects the abundance of glutaric acid (PMID 38971454)
- [NR1I2 protein affects the susceptibility to Pregnenolone Carbonitrile] which affects the abundance of Glutathione (PMID 38971454)
- [NR1I2 protein affects the susceptibility to Pregnenolone Carbonitrile] which affects the abundance of Guanosine Monophosphate (PMID 38971454)
- [NR1I2 protein affects the susceptibility to Pregnenolone Carbonitrile] which affects the abundance of Histidine (PMID 38971454)
- [NR1I2 protein affects the susceptibility to Pregnenolone Carbonitrile] which affects the abundance of lauric acid (PMID 38971454)
- [NR1I2 protein affects the susceptibility to Pregnenolone Carbonitrile] which affects the abundance of Mannose (PMID 38971454)
- [NR1I2 protein affects the susceptibility to Pregnenolone Carbonitrile] which affects the abundance of Pyrrolidonecarboxylic Acid (PMID 38971454)
- [NR1I2 protein affects the susceptibility to Pregnenolone Carbonitrile] which affects the abundance of Pyruvic Acid (PMID 38971454)
- [NR1I2 protein affects the susceptibility to Pregnenolone Carbonitrile] which affects the expression of PNPLA3 mRNA (PMID 38971454)
- [NR1I2 protein affects the susceptibility to Pregnenolone Carbonitrile] which affects the expression of PPARG mRNA (PMID 38971454)
- [NR1I2 protein affects the susceptibility to Pregnenolone Carbonitrile] which affects the expression of RDH10 mRNA (PMID 38971454)
- NR1I2 protein promotes the reaction [Pregnenolone Carbonitrile results in decreased expression of PF4 mRNA] (PMID 22698814)
- NR1I2 protein promotes the reaction [Pregnenolone Carbonitrile results in increased expression of RASAL1 mRNA] (PMID 22698814)
- NR1I2 protein promotes the reaction [Pregnenolone Carbonitrile results in increased expression of SLC39A5 mRNA] (PMID 22698814)
- NR1I2 results in increased susceptibility to Pregnenolone Carbonitrile (PMID 20371638)
- Pregnenolone Carbonitrile binds to and results in increased activity of NR1I2 protein (PMID 15630458, 15919853, 15986414)
- [Pregnenolone Carbonitrile co-treated with NR1I2 gene mutant form] results in decreased expression of PDK4 mRNA (PMID 25689681)
- [Pregnenolone Carbonitrile co-treated with NR1I2 protein mutant form] results in increased expression of PAPSS2 mRNA (PMID 22496397)
- [Pregnenolone Carbonitrile co-treated with NR1I2 protein mutant form] results in increased expression of SULT1E1 mRNA (PMID 22496397)
- [Pregnenolone Carbonitrile co-treated with NR1I2 protein mutant form] results in increased expression of SULT3A1 mRNA (PMID 22496397)
- Pregnenolone Carbonitrile promotes the reaction [NR1I2 protein binds to PAPSS2 gene] (PMID 20693526)
- [Pregnenolone Carbonitrile promotes the reaction [NR1I2 protein binds to PAPSS2 gene]] which results in increased expression of PAPSS2 mRNA (PMID 20693526)
- Pregnenolone Carbonitrile promotes the reaction [NR1I2 protein binds to SLCO1A4 5' UTR] (PMID 20693526)
- Pregnenolone Carbonitrile promotes the reaction [NR1I2 protein binds to SLCO1A4 gene] (PMID 20693526)
- [Pregnenolone Carbonitrile promotes the reaction [NR1I2 protein binds to SLCO1A4 gene]] which results in increased expression of SLCO1A4 mRNA (PMID 20693526)
- Pregnenolone Carbonitrile promotes the reaction [[NR1I2 protein co-treated with RXRA protein] binds to SULT2A1 promoter] (PMID 12370413)
- [Pregnenolone Carbonitrile promotes the reaction [[NR1I2 protein co-treated with RXRA protein] binds to SULT2A1 promoter]] which results in increased expression of SULT2A1 mRNA (PMID 12370413)
- [Pregnenolone Carbonitrile results in increased activity of NR1I2 protein] which results in increased expression of SLCO1A4 mRNA (PMID 22496397)
- [Pregnenolone Carbonitrile results in increased activity of NR1I2 protein] which results in increased expression of SULT2A1 mRNA (PMID 12370413, 14742670)
- [Pregnenolone Carbonitrile results in increased activity of NR1I2 protein] which results in increased expression of UGT1A1 mRNA (PMID 22496397)
- [Pregnenolone Carbonitrile results in increased activity of NR1I2 protein] which results in increased expression of UGT1A5 mRNA (PMID 22496397)
- [Pregnenolone Carbonitrile results in increased activity of NR1I2 protein] which results in increased expression of UGT1A9 mRNA (PMID 22496397)
- Pregnenolone Carbonitrile inhibits the reaction [Lithocholic Acid affects the localization of and results in increased activity of NR1I3 protein] (PMID 19433268)
- [1,4-bis(2-(3,5-dichloropyridyloxy))benzene co-treated with Pregnenolone Carbonitrile] results in increased expression of PCNA mRNA (PMID 23626729)
- Pregnenolone Carbonitrile deficiency inhibits the reaction [Pregnenolone Carbonitrile results in increased expression of PCNA protein] (PMID 38734220)
- Pregnenolone Carbonitrile inhibits the reaction [Lithocholic Acid results in increased expression of PLSCR1 mRNA] (PMID 20359477)
- [Lithocholic Acid co-treated with Pregnenolone Carbonitrile] results in decreased expression of PPARA mRNA (PMID 20359477)
- [1,4-bis(2-(3,5-dichloropyridyloxy))benzene co-treated with Pregnenolone Carbonitrile] results in increased expression of RAD51 mRNA (PMID 23626729)
- [1,4-bis(2-(3,5-dichloropyridyloxy))benzene co-treated with Pregnenolone Carbonitrile] results in increased expression of RAN mRNA (PMID 23626729)
- [1,4-bis(2-(3,5-dichloropyridyloxy))benzene co-treated with Pregnenolone Carbonitrile] results in increased expression of RBL1 mRNA (PMID 23626729)
- Pregnenolone Carbonitrile inhibits the reaction [Lithocholic Acid results in decreased expression of SCD1 mRNA] (PMID 20359477)
- [1,4-bis(2-(3,5-dichloropyridyloxy))benzene co-treated with Pregnenolone Carbonitrile] results in increased expression of SKP2 mRNA (PMID 23626729)
- Pregnenolone Carbonitrile inhibits the reaction [Lithocholic Acid results in decreased expression of SREBF1 mRNA] (PMID 20359477)
- [Lipopolysaccharides co-treated with Pregnenolone Carbonitrile] results in increased expression of TNF mRNA (PMID 22466549)
- Dexamethasone promotes the reaction [Pregnenolone Carbonitrile results in increased expression of UGT1A1 mRNA] (PMID 16155002)
- Pregnenolone Carbonitrile deficiency inhibits the reaction [Pregnenolone Carbonitrile results in increased expression of and affects the localization of YAP1 protein] (PMID 38734220)
- Pregnenolone Carbonitrile results in increased expression of and affects the localization of YAP1 protein (PMID 38734220)

Effects on cell and tissue processes:
- Pregnenolone Carbonitrile affects amino acid metabolic process, in Serum (PMID 38971454)
- [Pregnenolone Carbonitrile affects amino acid metabolic process] which results in decreased abundance of Leucine, in Serum (PMID 38971454)
- [Pregnenolone Carbonitrile affects amino acid metabolic process] which results in increased abundance of Proline, in Serum (PMID 38971454)
- Pregnenolone Carbonitrile inhibits the reaction [[Lithocholic Acid affects bile acid metabolic process] which results in increased abundance of Bile Acids and Salts], in Plasma (PMID 36804361)
- Pregnenolone Carbonitrile results in decreased cell migration, in Cerebellar Cortex, Neurons (PMID 27413119)
- Pregnenolone Carbonitrile deficiency inhibits the reaction [[Pregnenolone Carbonitrile results in increased cell population proliferation] which results in increased expression of MKI67 protein], in Hepatocytes (PMID 38734220)
- Pregnenolone Carbonitrile promotes the reaction [1,4-bis(2-(3,5-dichloropyridyloxy))benzene results in increased cell population proliferation], in Liver, Hepatocytes (PMID 23626729)
- Pregnenolone Carbonitrile promotes the reaction [Phenobarbital results in increased cell population proliferation], in Liver, Hepatocytes (PMID 23626729)
- Pregnenolone Carbonitrile promotes the reaction [Phenobarbital results in increased cell population proliferation], in Hepatocytes (PMID 33398415)
- Pregnenolone Carbonitrile promotes the reaction [pirinixic acid results in increased cell population proliferation], in Liver, Hepatocytes (PMID 23626729)
- Pregnenolone Carbonitrile results in increased cell population proliferation, in Hepatocytes (PMID 38734220)
- [Pregnenolone Carbonitrile results in increased cell population proliferation] which results in increased expression of MKI67 protein, in Hepatocytes (PMID 38734220)
- NR1I2 protein affects the reaction [Pregnenolone Carbonitrile inhibits the reaction [Benzo(a)pyrene results in increased cellular response to DNA damage stimulus]], in Liver, Cell Line, Tumor (PMID 28428138)
- Pregnenolone Carbonitrile inhibits the reaction [Benzo(a)pyrene results in increased cellular response to DNA damage stimulus], in Liver, Cell Line, Tumor (PMID 28428138)
- Pregnenolone Carbonitrile affects fatty acid metabolic process, in Serum (PMID 38971454)
- [Pregnenolone Carbonitrile affects fatty acid metabolic process] which results in increased abundance of Docosahexaenoic Acids, in Liver (PMID 38971454)
- [Pregnenolone Carbonitrile affects fatty acid metabolic process] which results in increased abundance of docosapentaenoic acid, in Liver (PMID 38971454)
- [Pregnenolone Carbonitrile affects fatty acid metabolic process] which results in increased abundance of Eicosapentaenoic Acid, in Liver (PMID 38971454)
- [Pregnenolone Carbonitrile affects fatty acid metabolic process] which results in increased abundance of palmitoleic acid, in Serum (PMID 38971454)
- NR1I2 protein affects the reaction [[Pregnenolone Carbonitrile affects glucose metabolic process] which results in increased abundance of Glucose], in Serum (PMID 38971454)
- Pregnenolone Carbonitrile affects glucose metabolic process, in Serum (PMID 38971454)
- [Pregnenolone Carbonitrile affects glucose metabolic process] which results in increased abundance of Glucose, in Serum (PMID 38971454)
- Pregnenolone Carbonitrile inhibits the reaction [Lithocholic Acid results in increased leukocyte migration involved in inflammatory response], in Liver (PMID 36804361)
- Pregnenolone Carbonitrile results in increased lipid droplet formation, in Liver (PMID 38971454)
- Pregnenolone Carbonitrile results in increased negative regulation of mitotic cell cycle, in Liver, Hepatocytes (PMID 23626729)
- Pregnenolone Carbonitrile deficiency inhibits the reaction [Pregnenolone Carbonitrile results in increased positive regulation of cell volume], in Hepatocytes (PMID 38734220)
- Pregnenolone Carbonitrile results in increased positive regulation of cell volume, in Hepatocytes (PMID 38734220)
- Pregnenolone Carbonitrile affects regulation of peroxisome proliferator activated receptor signaling pathway, in Liver (PMID 27413110)
- Ketoconazole inhibits the reaction [Pregnenolone Carbonitrile inhibits the reaction [tribromoethanol results in decreased righting reflex]] (PMID 16819505)
- Pregnenolone Carbonitrile inhibits the reaction [tribromoethanol results in decreased righting reflex] (PMID 16819505)
- NR1I2 protein affects the reaction [[Pregnenolone Carbonitrile results in increased triglyceride metabolic process] which results in increased abundance of Triglycerides], in Liver (PMID 38971454)
- Pregnenolone Carbonitrile results in increased triglyceride metabolic process, in Liver (PMID 38971454)
- [Pregnenolone Carbonitrile results in increased triglyceride metabolic process] which results in increased abundance of Triglycerides, in Liver (PMID 38971454)
